Type: protein
Organism: Homo sapiens

Targets:
- [this protein] is a component of MITRAC complex (complex). PMID 23260140
- [this protein] is a component of TIM23 complex (complex). PMID 32074073

Regulator: TIMM21
Identifier: Q9BVV7
Protein name: Mitochondrial import inner membrane translocase subunit Tim21